Curated chemical-gene interactions, Comparative Toxicogenomics Database
Organism: Bos taurus

Effects on cell and tissue processes:
- the compound inhibits the reaction [DAPI results in increased DNA binding], in Thymus Gland (PMID 27016192)
- the compound results in increased DNA binding, in Thymus Gland (PMID 27016192)

Compound: troxerutin (MeSH C005865)
